Candidate Homo sapiens genes, from OCR of the figure and alias matching: PDHB, TKT, RPIA, ASPA, SDHA, SDHB, MT-CYB, FES, MNT, CS

Caption: Schematic illustration of lysine acetylation events involved in carbon fixation (A), tricarboxylic acid cycle (B), and photosynthetic pathway (C). The lysine-acetylated proteins are labeled in red.
Paper: Lysine Acetylome Analysis Reveals Photosystem II Manganese-stabilizing Protein Acetylation is Involved in Negative Regulation of Oxygen Evolution in Model Cyanobacterium Synechococcus sp. PCC 7002. Zhuo Chen, et al. Mol Cell Proteomics. 2017 Jul;16(7):1297-1311. PMC5500762, F3
Pathway figure: Lysine acetylation events involved in carbon fixation (A), tricarboxylic acid cycle (B), and photosynthetic pathway (C)
